3BETAHSD/D2, 3beta-hydroxysteroid-dehydrogenase/decarboxylase isoform 2 (Arabidopsis thaliana)
============================================================

Lipid-related gene in the LIPID MAPS Proteome Database (LMP009682). Gene ID 817166. UniProt Q67ZE1.

Synonyms: 3beta-hydroxysteroid-dehydrogenase/decarboxylase isoform 2; 3BETAHSD/D2; AT3BETAHSD/D; AT3BETAHSD/D2; T1D16.10; T1D16_10
Alternate names: 3beta-hydroxysteroid-dehydrogenase/decarboxylase isoform 2
EC Number: 1.1.1.170
Summary: Encodes an enzyme with 3β-hydroxysteroid dehydrogenase/C4-decarboxylase activity in vitro. The activity of the enzyme was determined using microsomal extracts of yeast overexpressing the Arabidopsis gene. Cytosolic fractions failed to be associated to the activity, leading to the speculation that the enzyme is membrane-bound.
Catalytic Activity: A 3-beta-hydroxysteroid-4-alpha-carboxylate + NAD(P)(+) = a 3-oxosteroid + CO(2) + NAD(P)H.
Pathway: Steroid biosynthesis; zymosterol biosynthesis; zymosterol from lanosterol: step 4/6.
Similarity: Belongs to the 3-beta-HSD family. {ECO:0000305}.
Similarity: Contains 1 reticulon domain. {ECO:0000255 PROSITE- ProRule:PRU00170}.
Subcellular Location: Endoplasmic reticulum membrane {ECO:0000250}; Multi-pass membrane protein {ECO:0000250}.
KEGG pathways: Metabolic pathways; Steroid biosynthesis
Reactome pathways: Synthesis of bile acids and bile salts; Synthesis of bile acids and bile salts via 7alpha-hydroxycholesterol
GO function: 3-beta-hydroxy-delta5-steroid dehydrogenase activity (IEA); sterol-4-alpha-carboxylate 3-dehydrogenase (decarboxylating) activity (IDA)
GO process: sterol biosynthetic process (IEA)
GO component: endoplasmic reticulum (IEA); integral component of membrane (IEA); membrane (IDA)
Domains: 3-beta hydroxysteroid dehydrogenase/isomerase; NAD(P)-binding domain; Reticulon